Melatonin biosynthetic pathway
Melatonin and Cancer Hallmarks. Wamidh H. Talib. Molecules. 2018 Mar;23(3):518. PMC6017729, F1

Melatonin biosynthetic pathway. TPH: tryptophan hydroxylase; AAAD: aromatic l-amino acid decarboxylase; AANAT: arylalkylamine N-acetyltransferase; ASMT: acetylserotonin O-methyltransferase.
